Protein: CDT1 (chromatin licensing and DNA replication factor 1)
Species: Homo sapiens
Database: PhosphoSitePlus regulatory sites
Protein type: DNA replication; DNA-binding; Motility/polarity/chemotaxis; Oncoprotein
UniProt: Q9H211

Modified sites with a known effect (10):
- T7 phosphorylation: _MEQRRVtDFFARRR | process: cell cycle regulation; cytoskeletal reorganization | note: regulates kTM stability | PMID 30154187
- T29 phosphorylation: PPKLACRtPSPARPA | function: molecular association, regulation | process: cell cycle regulation; transcription, inhibited | protein binding: SKP2 (induced) | note: Cdt1 protein is degraded in S phase even in T29A mutant (even though it no longer co-IPs with Skp2).  Overexpression of WT Cdt1 induced rereplication (DNA content >4N) and this was even greater in the T29A mutant.; T29 phosphorylation impairs HBO1 binding at replication origins in response to stress, inhibiting transcription. | PMID 15855168; 21856198
- T102 phosphorylation: GQKIKKStPAAGQPP | process: cell cycle regulation; cytoskeletal reorganization | note: regulates kTM stability | PMID 30154187
- S143 phosphorylation: RVRALKAsAQDAGES | process: cell cycle regulation; cytoskeletal reorganization | note: regulates kTM stability | PMID 30154187
- T358 phosphorylation: PPATEKLtTAQEVLA | process: cell cycle regulation; cytoskeletal reorganization | note: regulates kTM stability | PMID 30154187
- S391 phosphorylation: LRSAAPSsPGSPRPA | function: protein stabilization; molecular association, regulation; activity, inhibited | protein binding: RAMP (disrupted) | PMID 21930785
- T402 phosphorylation: PRPALPAtPPATPPA | function: protein stabilization; molecular association, regulation; activity, inhibited; phosphorylation | protein binding: RAMP (disrupted); MCM2 (disrupted) | note: inhibits Chk1 phosphorylation | PMID 21930785; 32841231
- T406 phosphorylation: LPATPPAtPPAASPS | function: protein stabilization; molecular association, regulation; activity, inhibited; phosphorylation | protein binding: RAMP (disrupted); MCM2 (disrupted) | note: inhibits Chk1 phosphorylation | PMID 21930785; 32841231
- S411 phosphorylation: PATPPAAsPSALKGV | function: protein stabilization; molecular association, regulation; activity, inhibited; phosphorylation | protein binding: RAMP (disrupted); MCM2 (disrupted) | note: inhibits Chk1 phosphorylation | PMID 21930785; 32841231
- S491 phosphorylation: GSCCTIMsPGEMEKH | domain CDT1_C | function: protein stabilization; molecular association, regulation; activity, inhibited | protein binding: RAMP (disrupted) | PMID 21930785
